Category: Early endosome membrane
Organism: Homo sapiens
Source: UniProt location, location

Members (165):
- ABCA7, ABCB6, APPL1, APPL2, ARC, ARF6, ARL8B, ATP11C, ATP13A3, ATP13A4, ATP7A, ATP9A, BOK, CD274, CFTR, CLCN3, CLCN4, CLEC10A, CLN3, CLVS1, CLVS2, CMTM6, DAGLA, DNAJC13, DOP1B, DTX3L, EEA1, EHD1, EHD4, ENTREP1, EPHA8, EPHB1, FCMR, FGD2, GGA1, GGA2, GGA3, GPNMB, GPR65, GRIA1, GRIPAP1, HGS, HLA-DRA, HLA-F, HLA-G, HPS6, HSD17B6, IFITM3, INPP4A, INPP5B
- ITCH, KCNH1, KIAA0319, KIF16B, KIR2DL4, LAMP3, LAMP5, LDLRAD4, LITAF, LLGL1, MAPKAP1, MARCHF1, MARCHF3, MARCHF8, MCOLN3, MMGT1, MON2, MR1, MTMR2, MTMR4, NAPEPLD, NEU3, NSG1, NSG2, NTRK1, NTRK2, OCRL, OR51E2, PDLIM4, PI4K2B, PIKFYVE, PLA2G4B, PLA2G4E, PLD3, PLEKHF2, PLPP2, PMEPA1, PML, PSEN1, RAB11FIP5, RAB14, RAB21, RAB4A, RAB4B, RAB5A, RAB5B, RAB5C, RBSN, REP15, RUFY1
- SH3GL1, SH3GL3, SLC11A2, SLC15A4, SLC1A1, SLC30A10, SLC31A1, SLC35D3, SLC39A14, SLC5A7, SLC9A3, SLC9A6, SLC9A9, SNX1, SNX13, SNX16, SNX19, SNX2, SNX20, SNX21, SNX27, SNX30, SNX4, SNX5, SNX6, SNX7, SNX8, SORCS2, SORL1, STAM, STAM2, STEAP4, STX12, STX7, SYNDIG1, TICAM2, TLR9, TMEM163, TMEM184A, TMEM63A, TMEM63B, TMEM9B, TOM1, TPCN1, TSG101, UBXN6, VAMP3, VAMP8, VPS13B, VPS41
- VTI1B, WASH2P, WASH3P, WASH4P, WASH6P, WASHC1, WASHC2A, WASHC2C, WDR81, WDR91, WLS, ZFYVE16, ZFYVE28, ZFYVE9, ZMPSTE24